MNXR178212: Rubredoxin--NAD(+) reductase

Reaction: NADH + Oxidized-Rubredoxins = Reduced-Rubredoxins + NAD(+)
Not balanced or not checked.
Compounds:
- NADH (MNXM10; chebi:57945), C21H27N7O14P2, charge -2, SMILES NC(=O)C1=CN([C@@H]2O[C@H](COP(=O)([O-])OP(=O)([O-])OC[C@H]3O[C@@H](N4C=NC5=C4N=CN=C5N)[C@H](O)[C@@H]3O)[C@@H](O)[C@H]2O)C=CC1
- Oxidized-Rubredoxins (MNXM739055; seedM:cpd27750), Fe*8, charge 3, SMILES [*][*][Fe+3]([*][*])([*][*])[*][*]
- Reduced-Rubredoxins (MNXM739107; seedM:cpd28075), Fe*8, charge 2, SMILES [*][*][Fe+2]([*][*])([*][*])[*][*]
- NAD(+) (MNXM8; chebi:57540), C21H26N7O14P2, charge -1, SMILES NC(=O)C1=CC=C[N+]([C@@H]2O[C@H](COP(=O)([O-])OP(=O)([O-])OC[C@H]3O[C@@H](N4C=NC5=C4N=CN=C5N)[C@H](O)[C@@H]3O)[C@@H](O)[C@H]2O)=C1
EC numbers: 1.18.1.1 (rubredoxin--NAD(+) reductase)

The same reaction in each source database:
- ModelSEED rxn28150 (Rubredoxin--NAD(+) reductase; RUBREDOXIN--NAD(+)-REDUCTASE-RXN.c; Rubredoxin reductase): NAD + H+ + Reduced-Rubredoxins = NADH + Oxidized-Rubredoxins
